Organism: Thermoanaerobacter sp. (strain X514)

Sub-pathway: deamido-NAD(+) from nicotinate D-ribonucleotide
Step 1 of 1: Probable nicotinate-nucleotide adenylyltransferase, gene nadD (Teth514_2112), UniProt B0K413, EC 2.7.7.18
  nicotinate beta-D-ribonucleotide + ATP + H(+) = deamido-NAD(+) + diphosphate [RHEA:22860]
  Evidence for the pathway: by sequence model

Pathway: NAD(+) biosynthesis (cofactor biosynthesis) in Thermoanaerobacter sp. (strain X514).
